romidepsin
Homo sapiens, Comparative Toxicogenomics Database, MeSH C087123

Romidepsin results in increased expression of protein:
- BAK1, MCL1 (PMID 27634878)
- NFKB1, NFKBIA (PMID 18223231)
- ABCB1 (PMID 15634944)
- BCL2L11 (PMID 15069698)
- CDKN1A (PMID 15014036)

Romidepsin results in decreased expression of protein:
- CCNA2, CCNB1, EGFR, ERBB2, RAF1 (PMID 15014036)
- RAD51, WEE1 (PMID 34665271)

Romidepsin results in increased expression of mRNA:
- ABCB1 (PMID 15833893)
- CDKN1A (PMID 16223781)
- NR1I3 (PMID 16006969)

Romidepsin results in increased cleavage of protein:
- CASP3, CASP9, PARP1 (PMID 18223231)

Romidepsin results in decreased phosphorylation of protein:
- MAPK1, MAPK3 (PMID 34665271)
- RB1 (PMID 15014036)

Romidepsin results in increased phosphorylation of protein:
- AKT1 (PMID 27634878)
- H2AX (PMID 34665271)

Romidepsin results in decreased expression of mRNA mutant form:
- EWSR1, FLI1 (PMID 15849726)

Romidepsin results in increased acetylation of protein:
- H3-4 (PMID 16006969)
- RELA (PMID 18223231)

Romidepsin results in increased acetylation of promoter:
- ABCB1 (PMID 16223781)

Romidepsin results in increased activity of protein:
- CASP3 (PMID 15014036)

Romidepsin results in increased expression of promoter:
- CDKN1A (PMID 15014036)

Romidepsin results in decreased phosphorylation of protein alternative form:
- FLT3 (PMID 34665271)

Romidepsin results in decreased expression of mRNA:
- VEGFA (PMID 21295294)

Interactions in context:
- ABCB1 protein binds to and affects the export of romidepsin (PMID 15634944)
- ABCB1 protein results in decreased susceptibility to romidepsin (PMID 16049968)
- romidepsin promotes the reaction [Tretinoin results in increased expression of ABCB1 mRNA] (PMID 16223781)
- [[Tretinoin co-treated with romidepsin] results in increased expression of ABCB1 mRNA] which results in decreased susceptibility to Doxorubicin (PMID 16223781)
- [Tretinoin co-treated with romidepsin] results in increased expression of ABCB1 protein (PMID 16223781)
- Tretinoin promotes the reaction [romidepsin results in increased acetylation of ABCB1 promoter] (PMID 16223781)
- valspodar inhibits the reaction [[[Tretinoin co-treated with romidepsin] results in increased expression of ABCB1 mRNA] which results in decreased susceptibility to Doxorubicin] (PMID 16223781)
- ABCC1 protein binds to and affects the export of romidepsin (PMID 15634944)
- ABCC1 protein results in decreased susceptibility to romidepsin (PMID 16049968)
- romidepsin inhibits the reaction [[mirdametinib co-treated with MK 2206] results in increased phosphorylation of AKT1 protein] (PMID 27634878)
- [romidepsin co-treated with mirdametinib co-treated with MK 2206] results in increased expression of BAK1 protein (PMID 27634878)
- [romidepsin co-treated with mirdametinib] results in increased expression of BAK1 protein (PMID 27634878)
- [romidepsin co-treated with MK 2206] results in increased expression of BAK1 protein (PMID 27634878)
- [romidepsin co-treated with Bortezomib] results in decreased expression of BCL2A1 protein (PMID 18223231)
- [romidepsin co-treated with Bortezomib] results in decreased expression of BCL2L1 protein (PMID 18223231)
- Acetylcysteine inhibits the reaction [[Bortezomib co-treated with romidepsin] results in increased expression of BCL2L11 protein] (PMID 15173094)
- [Bortezomib co-treated with romidepsin] results in increased expression of BCL2L11 protein (PMID 15173094)
- [romidepsin co-treated with mirdametinib co-treated with MK 2206] results in increased expression of BCL2L11 protein (PMID 27634878)
- [romidepsin co-treated with mirdametinib] results in increased expression of BCL2L11 protein (PMID 27634878)
- [romidepsin co-treated with MK 2206] results in increased expression of BCL2L11 protein (PMID 27634878)
- [romidepsin co-treated with Bortezomib] results in decreased expression of BIRC2 protein (PMID 18223231)
- [romidepsin co-treated with Bortezomib] results in increased cleavage of BIRC5 protein (PMID 18223231)
- alvocidib promotes the reaction [romidepsin results in increased activity of CASP3 protein] (PMID 15014036)
- Bortezomib promotes the reaction [romidepsin results in increased cleavage of CASP3 protein] (PMID 18223231)
- quizartinib promotes the reaction [romidepsin results in increased cleavage of CASP3 protein] (PMID 34665271)
- romidepsin promotes the reaction [quizartinib results in increased cleavage of CASP3 protein] (PMID 34665271)
- Bortezomib promotes the reaction [romidepsin results in increased cleavage of CASP9 protein] (PMID 18223231)
- alvocidib inhibits the reaction [romidepsin results in increased expression of CDKN1A promoter] (PMID 15014036)
- alvocidib inhibits the reaction [romidepsin results in increased expression of CDKN1A protein] (PMID 15014036)
- Aspirin promotes the reaction [romidepsin results in increased expression of CDKN1A protein] (PMID 20404564)
- calphostin C inhibits the reaction [romidepsin results in increased expression of CDKN1A protein] (PMID 15014036)
- Dichlororibofuranosylbenzimidazole inhibits the reaction [romidepsin results in increased expression of CDKN1A protein] (PMID 15014036)
- Phorbol 12,13-Dibutyrate inhibits the reaction [alvocidib inhibits the reaction [romidepsin results in increased expression of CDKN1A protein]] (PMID 15014036)
- PTGS1 mutant form inhibits the reaction [Aspirin promotes the reaction [romidepsin results in increased expression of CDKN1A protein]] (PMID 20404564)
- quizartinib inhibits the reaction [romidepsin results in increased expression of CDKN1A protein] (PMID 34665271)
- romidepsin promotes the reaction [Tretinoin results in increased expression of CDKN1A mRNA] (PMID 16223781)
- [romidepsin co-treated with Bortezomib] results in decreased expression of CFLAR protein (PMID 18223231)
- romidepsin promotes the reaction [quizartinib results in decreased expression of and results in increased phosphorylation of CHEK1 protein] (PMID 34665271)
- CYP1A1 protein affects the metabolism of romidepsin (PMID 15635176)
- CYP2B6 protein affects the metabolism of romidepsin (PMID 15635176)
- CYP3A4 protein affects the metabolism of romidepsin (PMID 15635176)
- CYP3A5 protein affects the metabolism of romidepsin (PMID 15635176)
- romidepsin results in decreased activity of and results in decreased expression of EWSR1 protein mutant form (PMID 15849726)
- romidepsin results in decreased activity of and results in decreased expression of FLI1 protein mutant form (PMID 15849726)
- quizartinib promotes the reaction [romidepsin results in decreased phosphorylation of FLT3 protein alternative form] (PMID 34665271)
- romidepsin promotes the reaction [quizartinib results in decreased phosphorylation of FLT3 protein alternative form] (PMID 34665271)
- romidepsin promotes the reaction [Tretinoin results in increased expression of FOLR2 mRNA] (PMID 16740727)
- romidepsin promotes the reaction [Tretinoin results in increased expression of FOLR2 protein] (PMID 16740727)
- Acetylcysteine inhibits the reaction [[Bortezomib co-treated with romidepsin] results in increased phosphorylation of H2AX protein] (PMID 15173094)
- [Bortezomib co-treated with romidepsin] results in increased phosphorylation of H2AX protein (PMID 15173094)
- quizartinib promotes the reaction [romidepsin results in increased phosphorylation of H2AX protein] (PMID 34665271)
- romidepsin promotes the reaction [quizartinib results in increased phosphorylation of H2AX protein] (PMID 34665271)
- quizartinib promotes the reaction [romidepsin results in increased acetylation of H3-4 protein] (PMID 34665271)
- romidepsin inhibits the reaction [cobaltous chloride results in increased expression of HIF1A protein] (PMID 21295294)
- [romidepsin co-treated with Bortezomib] results in decreased expression of ICAM1 protein (PMID 18223231)
- quizartinib promotes the reaction [romidepsin results in decreased phosphorylation of MAPK1 protein] (PMID 34665271)
- romidepsin promotes the reaction [quizartinib results in decreased phosphorylation of MAPK1 protein] (PMID 34665271)
- romidepsin results in decreased activity of and results in decreased phosphorylation of MAPK1 protein (PMID 15014036)
- quizartinib promotes the reaction [romidepsin results in decreased phosphorylation of MAPK3 protein] (PMID 34665271)
- romidepsin promotes the reaction [quizartinib results in decreased phosphorylation of MAPK3 protein] (PMID 34665271)
- romidepsin results in decreased activity of and results in decreased phosphorylation of MAPK3 protein (PMID 15014036)
- [romidepsin co-treated with mirdametinib co-treated with MK 2206] results in increased expression of MCL1 protein (PMID 27634878)
- [romidepsin co-treated with mirdametinib] results in increased expression of MCL1 protein (PMID 27634878)
- [romidepsin co-treated with MK 2206] results in increased expression of MCL1 protein (PMID 27634878)
- romidepsin inhibits the reaction [Bortezomib results in increased expression of MCL1 protein] (PMID 18223231)
- Bortezomib inhibits the reaction [romidepsin results in increased expression of NFKB1 protein] (PMID 18223231)
- Bortezomib inhibits the reaction [romidepsin results in increased expression of NFKBIA protein] (PMID 18223231)
- Bortezomib promotes the reaction [romidepsin results in increased cleavage of PARP1 protein] (PMID 18223231)
- [romidepsin co-treated with MK 2206] results in increased cleavage of PARP1 protein (PMID 27634878)
- romidepsin promotes the reaction [[mirdametinib co-treated with MK 2206] results in increased cleavage of PARP1 protein] (PMID 27634878)
- romidepsin promotes the reaction [mirdametinib results in increased cleavage of PARP1 protein] (PMID 27634878)
- quizartinib promotes the reaction [romidepsin results in decreased expression of RAD51 protein] (PMID 34665271)
- romidepsin promotes the reaction [quizartinib results in decreased expression of RAD51 protein] (PMID 34665271)
- Bortezomib inhibits the reaction [romidepsin results in increased acetylation of RELA protein] (PMID 18223231)
- RELA protein results in decreased susceptibility to romidepsin (PMID 18223231)
- quizartinib promotes the reaction [romidepsin results in decreased expression of and results in decreased phosphorylation of STAT5 protein] (PMID 34665271)
- romidepsin promotes the reaction [quizartinib results in decreased expression of and results in decreased phosphorylation of STAT5 protein] (PMID 34665271)
- romidepsin results in decreased expression of and results in decreased phosphorylation of STAT5 protein (PMID 34665271)
- romidepsin promotes the reaction [quizartinib results in decreased expression of TP53 protein] (PMID 34665271)
- romidepsin results in decreased expression of and results in decreased secretion of VEGFA protein (PMID 21295294)
- quizartinib promotes the reaction [romidepsin results in decreased expression of WEE1 protein] (PMID 34665271)
- romidepsin promotes the reaction [quizartinib results in decreased expression of WEE1 protein] (PMID 34665271)
- [romidepsin co-treated with Bortezomib] results in decreased expression of XIAP protein (PMID 18223231)

Effects on cell and tissue processes:
- Acetylcysteine inhibits the reaction [Bortezomib promotes the reaction [romidepsin results in increased apoptotic process]], in Colon, Cell Line, Tumor (PMID 15173094)
- Acetylcysteine inhibits the reaction [Bortezomib promotes the reaction [romidepsin results in increased apoptotic process]], in Stomach, Cell Line, Tumor (PMID 15173094)
- alvocidib promotes the reaction [romidepsin results in increased apoptotic process], in Epithelium, Cell Line, Tumor (PMID 15014036)
- BAK1 gene mutant form inhibits the reaction [MK 2206 promotes the reaction [mirdametinib promotes the reaction [romidepsin results in increased apoptotic process]]], in HCT116 Cells (PMID 27634878)
- BAK1 protein affects the reaction [BAX protein affects the reaction [mirdametinib promotes the reaction [MK 2206 promotes the reaction [romidepsin results in increased apoptotic process]]]], in HCT116 Cells (PMID 27634878)
- BAK1 protein affects the reaction [BAX protein affects the reaction [mirdametinib promotes the reaction [romidepsin results in increased apoptotic process]]], in HCT116 Cells (PMID 27634878)
- BAK1 protein affects the reaction [BAX protein affects the reaction [MK 2206 promotes the reaction [mirdametinib promotes the reaction [romidepsin results in increased apoptotic process]]]], in HCT116 Cells (PMID 27634878)
- BAK1 protein affects the reaction [BAX protein affects the reaction [MK 2206 promotes the reaction [romidepsin results in increased apoptotic process]]], in HCT116 Cells (PMID 27634878)
- BAK1 protein affects the reaction [BAX protein affects the reaction [romidepsin results in increased apoptotic process]], in HCT116 Cells (PMID 27634878)
- BAX gene mutant form inhibits the reaction [mirdametinib promotes the reaction [MK 2206 promotes the reaction [romidepsin results in increased apoptotic process]]], in HCT116 Cells (PMID 27634878)
- BAX gene mutant form inhibits the reaction [mirdametinib promotes the reaction [romidepsin results in increased apoptotic process]], in HCT116 Cells (PMID 27634878)
- BAX gene mutant form inhibits the reaction [MK 2206 promotes the reaction [mirdametinib promotes the reaction [romidepsin results in increased apoptotic process]]], in HCT116 Cells (PMID 27634878)
- BAX gene mutant form inhibits the reaction [MK 2206 promotes the reaction [romidepsin results in increased apoptotic process]], in HCT116 Cells (PMID 27634878)
- BAX gene mutant form inhibits the reaction [romidepsin results in increased apoptotic process], in HCT116 Cells (PMID 27634878)
- bisindolylmaleimide I promotes the reaction [romidepsin results in increased apoptotic process], in Epithelium, Cell Line, Tumor (PMID 15014036)
- Bortezomib promotes the reaction [romidepsin results in increased apoptotic process], in Colon, Cell Line, Tumor (PMID 15173094)
- Bortezomib promotes the reaction [romidepsin results in increased apoptotic process], in Stomach, Cell Line, Tumor (PMID 15173094)
- Bortezomib promotes the reaction [romidepsin results in increased apoptotic process], in B-Lymphocytes, Tumor Cells, Cultured (PMID 18223231)
- Bortezomib promotes the reaction [romidepsin results in increased apoptotic process], in B-Lymphocytes, Cell Line, Tumor (PMID 18223231)
- calphostin C promotes the reaction [romidepsin results in increased apoptotic process], in Epithelium, Cell Line, Tumor (PMID 15014036)
- CDKN1A inhibits the reaction [alvocidib promotes the reaction [romidepsin results in increased apoptotic process]], in Epithelium, Cell Line, Tumor (PMID 15014036)
- Dichlororibofuranosylbenzimidazole promotes the reaction [romidepsin results in increased apoptotic process], in Epithelium, Cell Line, Tumor (PMID 15014036)
- [mirdametinib co-treated with romidepsin] results in increased apoptotic process, in Ovary, Cell Line, Tumor (PMID 27634878)
- mirdametinib promotes the reaction [[MK 2206 co-treated with romidepsin] results in increased apoptotic process], in Ovary, Cell Line, Tumor (PMID 27634878)
- mirdametinib promotes the reaction [MK 2206 promotes the reaction [romidepsin results in increased apoptotic process]], in Colon, Cell Line, Tumor (PMID 27634878)
- mirdametinib promotes the reaction [MK 2206 promotes the reaction [romidepsin results in increased apoptotic process]], in HCT116 Cells (PMID 27634878)
- mirdametinib promotes the reaction [romidepsin results in increased apoptotic process], in Colon, Cell Line, Tumor (PMID 27634878)
- mirdametinib promotes the reaction [romidepsin results in increased apoptotic process], in HCT116 Cells (PMID 27634878)
- mirdametinib promotes the reaction [romidepsin results in increased apoptotic process], in A549 Cells (PMID 27634878)
- [MK 2206 co-treated with romidepsin] results in increased apoptotic process, in Ovary, Cell Line, Tumor (PMID 27634878)
- MK 2206 promotes the reaction [[mirdametinib co-treated with romidepsin] results in increased apoptotic process], in Ovary, Cell Line, Tumor (PMID 27634878)
- MK 2206 promotes the reaction [mirdametinib promotes the reaction [romidepsin results in increased apoptotic process]], in Colon, Cell Line, Tumor (PMID 27634878)
- MK 2206 promotes the reaction [mirdametinib promotes the reaction [romidepsin results in increased apoptotic process]], in HCT116 Cells (PMID 27634878)
- MK 2206 promotes the reaction [romidepsin results in increased apoptotic process], in Colon, Cell Line, Tumor (PMID 27634878)
- MK 2206 promotes the reaction [romidepsin results in increased apoptotic process], in HCT116 Cells (PMID 27634878)
- MK 2206 promotes the reaction [romidepsin results in increased apoptotic process], in A549 Cells (PMID 27634878)
- Phorbol 12,13-Dibutyrate inhibits the reaction [alvocidib promotes the reaction [romidepsin results in increased apoptotic process]], in Epithelium, Cell Line, Tumor (PMID 15014036)
- quinoline-val-asp(OMe)-CH2-OPH inhibits the reaction [mirdametinib promotes the reaction [MK 2206 promotes the reaction [romidepsin results in increased apoptotic process]]], in Colon, Cell Line, Tumor (PMID 27634878)
- quinoline-val-asp(OMe)-CH2-OPH inhibits the reaction [mirdametinib promotes the reaction [romidepsin results in increased apoptotic process]], in Colon, Cell Line, Tumor (PMID 27634878)
- quinoline-val-asp(OMe)-CH2-OPH inhibits the reaction [MK 2206 promotes the reaction [mirdametinib promotes the reaction [romidepsin results in increased apoptotic process]]], in Colon, Cell Line, Tumor (PMID 27634878)
- quinoline-val-asp(OMe)-CH2-OPH inhibits the reaction [MK 2206 promotes the reaction [romidepsin results in increased apoptotic process]], in A549 Cells (PMID 27634878)
- quinoline-val-asp(OMe)-CH2-OPH inhibits the reaction [MK 2206 promotes the reaction [romidepsin results in increased apoptotic process]], in Colon, Cell Line, Tumor (PMID 27634878)
- quinoline-val-asp(OMe)-CH2-OPH inhibits the reaction [romidepsin promotes the reaction [mirdametinib results in increased apoptotic process]], in A549 Cells (PMID 27634878)
- quinoline-val-asp(OMe)-CH2-OPH inhibits the reaction [romidepsin promotes the reaction [[MK 2206 co-treated with mirdametinib] results in increased apoptotic process]], in A549 Cells (PMID 27634878)
- quinoline-val-asp(OMe)-CH2-OPH inhibits the reaction [romidepsin results in increased apoptotic process], in A549 Cells (PMID 27634878)
- quinoline-val-asp(OMe)-CH2-OPH inhibits the reaction [romidepsin results in increased apoptotic process], in Colon, Cell Line, Tumor (PMID 27634878)
- [romidepsin co-treated with mirdametinib co-treated with MK 2206] results in increased apoptotic process, in Pancreas, Cell Line, Tumor (PMID 27634878)
- [romidepsin co-treated with MK 2206 co-treated with mirdametinib] results in increased apoptotic process, in Lung, Cell Line, Tumor (PMID 27634878)
- [romidepsin co-treated with MK 2206] results in increased apoptotic process, in Pancreas, Cell Line, Tumor (PMID 27634878)
- romidepsin promotes the reaction [[mirdametinib co-treated with MK 2206] results in increased apoptotic process], in Pancreas, Cell Line, Tumor (PMID 27634878)
- romidepsin promotes the reaction [mirdametinib results in increased apoptotic process], in Pancreas, Cell Line, Tumor (PMID 27634878)
- romidepsin promotes the reaction [mirdametinib results in increased apoptotic process], in A549 Cells (PMID 27634878)
- romidepsin promotes the reaction [[MK 2206 co-treated with mirdametinib] results in increased apoptotic process], in A549 Cells (PMID 27634878)
- romidepsin results in increased apoptotic process, in Epithelium, Cell Line, Tumor (PMID 15014036)
- romidepsin results in increased apoptotic process, in Colon, Cell Line, Tumor (PMID 15173094, 27634878)
- romidepsin results in increased apoptotic process, in Stomach, Cell Line, Tumor (PMID 15173094)
- romidepsin results in increased apoptotic process, in B-Lymphocytes, Tumor Cells, Cultured (PMID 18223231)
- romidepsin results in increased apoptotic process, in B-Lymphocytes, Cell Line, Tumor (PMID 18223231)
- romidepsin results in increased apoptotic process, in HCT116 Cells (PMID 27634878)
- romidepsin results in increased apoptotic process, in Pancreas, Cell Line, Tumor (PMID 27634878)
- romidepsin results in increased apoptotic process, in A549 Cells (PMID 27634878)
- romidepsin results in increased apoptotic process, in Blood, Tumor Cells, Cultured (PMID 36894687)
- romidepsin results in increased apoptotic process, in Blood, Cell Line, Tumor (PMID 36894687)
- [Tretinoin co-treated with romidepsin] results in increased apoptotic process, in Blood, Tumor Cells, Cultured (PMID 36894687)
- [Tretinoin co-treated with romidepsin] results in increased apoptotic process, in Blood, Cell Line, Tumor (PMID 36894687)
- [romidepsin co-treated with Tretinoin] results in increased cell differentiation, in Blood, Cell Line, Tumor (PMID 36894687)
- quizartinib promotes the reaction [romidepsin results in decreased cell population proliferation], in Myoblasts, Cell Line, Tumor (PMID 34665271)
- romidepsin promotes the reaction [quizartinib results in decreased cell population proliferation], in Myoblasts, Cell Line, Tumor (PMID 34665271)
- romidepsin results in decreased cell population proliferation, in Myoblasts, Cell Line, Tumor (PMID 34665271)
- quizartinib promotes the reaction [romidepsin results in decreased cellular metabolic process], in Myoblasts, Cell Line, Tumor (PMID 34665271)
- romidepsin promotes the reaction [quizartinib results in decreased cellular metabolic process], in Myoblasts, Cell Line, Tumor (PMID 34665271)
- romidepsin results in decreased cellular metabolic process, in Myoblasts, Cell Line, Tumor (PMID 34665271)
- [[quizartinib co-treated with romidepsin] affects mitotic cell cycle process] which results in increased G0 to G1 transition, in Myoblasts, Cell Line, Tumor (PMID 34665271)
- [romidepsin affects mitotic cell cycle process] which results in increased G2/M transition of mitotic cell cycle, in Bone Marrow Cells, Cell Line, Tumor (PMID 34665271)
- romidepsin promotes the reaction [[quizartinib affects mitotic cell cycle process] which results in decreased G2/M transition of mitotic cell cycle], in Myoblasts, Cell Line, Tumor (PMID 34665271)
- romidepsin results in increased histone H3-K18 acetylation, in HCT116 Cells (PMID 25699604)
- romidepsin results in decreased histone H3-K56 acetylation, in MCF-7 Cells (PMID 26053117)
- romidepsin results in increased histone H3-K56 acetylation, in Bone and Bones, Cell Line, Tumor (PMID 26053117)
- [mirdametinib co-treated with romidepsin] results in increased histone H3-K9 acetylation, in HCT116 Cells (PMID 27634878)
- [MK 2206 co-treated with romidepsin] results in increased histone H3-K9 acetylation, in HCT116 Cells (PMID 27634878)
- romidepsin promotes the reaction [[MK 2206 co-treated with mirdametinib] results in increased histone H3-K9 acetylation], in HCT116 Cells (PMID 27634878)
- romidepsin results in increased histone H3-K9 acetylation, in Bone and Bones, Cell Line, Tumor (PMID 26053117)
- romidepsin results in increased histone H3-K9 acetylation, in MCF-7 Cells (PMID 26053117)
- romidepsin results in increased histone H3-K9 acetylation, in HCT116 Cells (PMID 27634878)
- romidepsin results in decreased histone H3-K9 dimethylation, in Bone and Bones, Cell Line, Tumor (PMID 26053117)
- romidepsin results in decreased histone H3-K9 dimethylation, in MCF-7 Cells (PMID 26053117)
- romidepsin results in decreased histone H4 acetylation, in MCF-7 Cells (PMID 26053117)
- romidepsin results in increased histone H4 acetylation, in Bone and Bones, Cell Line, Tumor (PMID 26053117)
- romidepsin results in increased histone H4-K5 acetylation, in HCT116 Cells (PMID 25699604)
- [quizartinib co-treated with romidepsin] affects mitotic cell cycle process, in Myoblasts, Cell Line, Tumor (PMID 34665271)
- romidepsin affects mitotic cell cycle process, in Myoblasts, Cell Line, Tumor (PMID 34665271)
- romidepsin affects mitotic cell cycle process, in Bone Marrow Cells, Cell Line, Tumor (PMID 34665271)
- [romidepsin affects mitotic cell cycle process] which results in decreased mitotic S phase, in Myoblasts, Cell Line, Tumor (PMID 34665271)
- [romidepsin affects mitotic cell cycle process] which results in increased mitotic G1 phase, in Myoblasts, Cell Line, Tumor (PMID 34665271)
- [bryostatin 1 co-treated with romidepsin] results in increased release from viral latency, in T-Lymphocytes (PMID 27428432)
- [romidepsin co-treated with Disulfiram] results in increased release from viral latency, in Blood (PMID 25822022)
- romidepsin promotes the reaction [bryostatin 1 results in increased release from viral latency], in Blood (PMID 25822022)
- romidepsin promotes the reaction [prostratin results in increased release from viral latency], in Blood (PMID 25822022)
- romidepsin results in increased release from viral latency, in Blood (PMID 25822022)
- romidepsin results in increased response to oxidative stress, in Colon, Cell Line, Tumor (PMID 15173094)
- romidepsin results in increased response to oxidative stress, in Stomach, Cell Line, Tumor (PMID 15173094)
- [bryostatin 1 co-treated with romidepsin] affects T cell activation involved in immune response, in T-Lymphocytes (PMID 27428432)
